Pathway figure: (1) Nicotine binds to the nicotinic acetylcholine receptor, causing a conformational change that opens the receptor's ion channel and allowing entry of Ca2+ and Na+
Paper: Role of the Neuregulin Signaling Pathway in Nicotine Dependence and Co-morbid Disorders. Miranda L. Fisher, et al. Int Rev Neurobiol. ;124:113-131. PMC5094186, F1
Automatic matches of the figure's words to Homo sapiens gene names (unchecked): BACE1, EGF, NRG3, MTOR, SRC

Caption: (1) Nicotine binds to the nicotinic acetylcholine receptor, causing a conformational change that opens the receptor's ion channel and allowing entry of Ca2+ and Na+. The influx of these cations further activates voltage-dependent calcium channels, allowing more Ca2+ to enter, increasing the production of second messenger cyclic AMP (cAMP). These increases in cAMP lead to the activation of the transcription factor CREB, inducing increased expression of NRG3. (2) The NRG3 EGF-like domain is then proteolytically cleaved by BACE1 and binds to the ErbB4 receptor. Upon binding of NRG3, conformational changes increase the affinity for another ErbB molecule, thus leading to homo- or heterodimerization. This dimerization results in activation of ErbB receptor tyrosine kinases and other intracellular signaling pathways referred to as canonical forward signaling. (3) An alternative pathway results from the cleavage of the intracellular domain of ErbB4 by a gamma-secretase complex and subsequent translocation to the nucleus to regulate gene transcription, also known as noncanonical forward signaling. (4) NRG–ErbB4 signaling can also directly suppress Src-mediated enhancement of synaptic NMDAR function.
